# DNA polymerase III core complex
Organism: Escherichia coli K-12
Complex Portal accession: CPX-1925
Also called: polymerase subcomplex of the DNA polymerase III complex; DNA polymerase III proofreading complex; DNA polymerase III proof-reading subcomplex; Pol III complex; Pol III subcomplex
Assembly: Heterohexamer

Catalytic complex with both 5'-3' DNA polymerase and 3'-5' proofreading exonuclease activity. Active as a proofreading DNA polymerase in addition to forming the catalytic core of the DNA polymerase III (Pol III) holoenzyme which functions as the leading- and lagging-strand replicase in DNA replication.

Properties: The C-terminal domain of the alpha subunits of two polymerase trimers each interact with a sliding clamp beta subcomplex (CPX-1927) and a tau subunit of the clamp-loading complex (CPX-1926). A third polymerase subcomplex is bound to the third tau subunit but not to the third beta subcomplex.

Gene Ontology: DNA binding (GO:0003677); 3'-5' exonuclease activity (GO:0008408); DNA-directed DNA polymerase activity (GO:0003887); leading strand elongation (GO:0006272); lagging strand elongation (GO:0006273); DNA polymerase III, core complex (GO:0044776)

Components:
1. dnaQ (DNA polymerase III subunit epsilon, UniProt P03007), 1 copy
2. holE (DNA polymerase III subunit theta, UniProt P0ABS8), 1 copy
3. dnaE (DNA polymerase III subunit alpha, UniProt P10443), 1 copy

EC: 2.7.7.7
Rhea reactions: RHEA:22508
Evidence: physical interaction evidence used in manual assertion (ECO:0000353); intact:EBI-6392934
References: PMID 14630952, PMID 20413500, PMID 21675919